3,6-Nonadienal (cpd15039) in ModelSEED biochemistry

formula C9H14O, charge 0, mass 138.0; SMILES CC/C=C\C/C=C\CC=O; InChIKey FIDBXHOCOXRPRO-CWWKMNTPSA-N

Synonyms: (3Z,6Z)-nonadienal

KEGG C16323; MetaCyc CPD-8685

Formed in:
- 9(S)-HPOT => 9-Oxononanoic acid + 3,6-Nonadienal (rxn07658)
Consumed in:
- H2O + NADP + 2 H+ + 3,6-Nonadienal => NADPH + Nonanoate (rxn36591, EC 1.2.1.5)
- H2O + NAD + 2 H+ + 3,6-Nonadienal => NADH + Nonanoate (rxn36592, EC 1.2.1.5)